Organism: Yersinia pseudotuberculosis serotype O:3 (strain YPIII)

Sub-pathway: chorismate from D-erythrose 4-phosphate and phosphoenolpyruvate
Step 2 of 7: 3-dehydroquinate synthase, gene aroB (YPK_0226), UniProt B1JIQ4, EC 4.2.3.4
  7-phospho-2-dehydro-3-deoxy-D-arabino-heptonate = 3-dehydroquinate + phosphate [RHEA:21968]
  Cofactors: Co(2+), Zn(2+), NAD(+)
  Location: Cytoplasm
  Function: Catalyzes the conversion of 3-deoxy-D-arabino-heptulosonate 7-phosphate (DAHP) to dehydroquinate (DHQ).
  Evidence for the pathway: by sequence model
Step 3 of 7: 3-dehydroquinate dehydratase, gene aroQ (YPK_0460), UniProt B1JKF8, EC 4.2.1.10
  3-dehydroquinate = 3-dehydroshikimate + H2O [RHEA:21096]
  Function: Catalyzes a trans-dehydration via an enolate intermediate.
  Evidence for the pathway: by sequence model
Step 4 of 7: Shikimate dehydrogenase (NADP(+)), gene aroE (YPK_0321), UniProt B1JJI3, EC 1.1.1.25
  shikimate + NADP(+) = 3-dehydroshikimate + NADPH + H(+) [RHEA:17737]
  Evidence for the pathway: by sequence model
Step 5 of 7: Shikimate kinase 1, gene aroK (YPK_0225), UniProt B1JIQ3, EC 2.7.1.71
  shikimate + ATP = 3-phosphoshikimate + ADP + H(+) [RHEA:13121]
  Cofactors: Mg(2+)
  Location: Cytoplasm
  Evidence for the pathway: by sequence model
Step 5 of 7: Shikimate kinase 2, gene aroL (YPK_3282), UniProt B1JIG7, EC 2.7.1.71
  shikimate + ATP = 3-phosphoshikimate + ADP + H(+) [RHEA:13121]
  Cofactors: Mg(2+)
  Location: Cytoplasm
  Evidence for the pathway: by sequence model
Step 6 of 7: 3-phosphoshikimate 1-carboxyvinyltransferase, gene aroA (YPK_2670), UniProt B1JRD9, EC 2.5.1.19
  3-phosphoshikimate + phosphoenolpyruvate => 5-O-(1-carboxyvinyl)-3-phosphoshikimate + phosphate [RHEA:21256]
  Location: Cytoplasm
  Function: Catalyzes the transfer of the enolpyruvyl moiety of phosphoenolpyruvate (PEP) to the 5-hydroxyl of shikimate-3-phosphate (S3P) to produce enolpyruvyl shikimate-3-phosphate and inorganic phosphate.
  Evidence for the pathway: by sequence model
Step 7 of 7: Chorismate synthase, gene aroC (YPK_1514), UniProt B1JGG7, EC 4.2.3.5
  5-O-(1-carboxyvinyl)-3-phosphoshikimate = chorismate + phosphate [RHEA:21020]
  Cofactors: FMNH2
  Function: Catalyzes the anti-1,4-elimination of the C-3 phosphate and the C-6 proR hydrogen from 5-enolpyruvylshikimate-3-phosphate (EPSP) to yield chorismate, which is the branch point compound that serves as the starting substrate for the three terminal pathways of aromatic amino acid biosynthesis. This reaction introduces a second double bond into the aromatic ring system.
  Evidence for the pathway: by sequence model

Pathway: chorismate biosynthesis (metabolic intermediate biosynthesis) in Yersinia pseudotuberculosis serotype O:3 (strain YPIII).
